Reaction: H2O + N-Acetyl-D-galactosamine 6-phosphate <-> Acetate + D-Galactosamine 6-phosphate (SABIO-RK)